MNXR170855: reaction in the MetaNetX namespace

Reaction: N-(acetyl)-sphing-4-enine + 1-octadecanoyl-2-(9Z,12Z)-octadecadienoyl-sn-glycero-3-phosphocholine = 1-(9Z,12Z-octadecadienoyl)-N-acetylsphing-4-enine + 1-octadecanoyl-sn-glycero-3-phosphocholine
Mass and charge balanced.
Compounds:
- N-(acetyl)-sphing-4-enine (MNXM1107513; chebi:46979), C20H39NO3, charge 0, SMILES CCCCCCCCCCCCC/C=C/[C@@H](O)[C@H](CO)NC(C)=O
- 1-octadecanoyl-2-(9Z,12Z)-octadecadienoyl-sn-glycero-3-phosphocholine (MNXM32533; chebi:84822), C44H84NO8P, charge 0, SMILES CCCCC/C=C\C/C=C\CCCCCCCC(=O)O[C@H](COC(=O)CCCCCCCCCCCCCCCCC)COP(=O)([O-])OCC[N+](C)(C)C
- 1-(9Z,12Z-octadecadienoyl)-N-acetylsphing-4-enine (MNXM146039; chebi:76086), C38H69NO4, charge 0, SMILES CCCCC/C=C\C/C=C\CCCCCCCC(=O)OC[C@H](NC(C)=O)[C@H](O)/C=C/CCCCCCCCCCCCC
- 1-octadecanoyl-sn-glycero-3-phosphocholine (MNXM734086; chebi:73858), C26H54NO7P, charge 0, SMILES CCCCCCCCCCCCCCCCCC(=O)OC[C@@H](O)COP(=O)([O-])OCC[N+](C)(C)C

The same reaction in each source database:
- Rhea 57108: 1-octadecanoyl-2-(9Z,12Z)-octadecadienoyl-sn-glycero-3-phosphocholine + N-(acetyl)-sphing-4-enine = 1-(9Z,12Z-octadecadienoyl)-N-acetylsphing-4-enine + 1-octadecanoyl-sn-glycero-3-phosphocholine
